MIB1
Organism: Homo sapiens
Identifier: Q86YT6
Protein name: E3 ubiquitin-protein ligase MIB1

Regulation collected from pathway and interaction resources:
1. MIB1 (E3 ubiquitin-protein ligase MIB1) inhibits MIB1 [HINT, SIGNOR; PMID 25747658, 12351649]
2. BIRC6+RPS27A complex activates MIB1 [SIGNOR; PMID 34199813]
3. BIRC6+UBA52 complex activates MIB1 [SIGNOR; PMID 34199813]
4. BIRC6+UBB complex activates MIB1 [SIGNOR; PMID 34199813]
5. BIRC6+UBC complex activates MIB1 [SIGNOR; PMID 34199813]
6. DAPK1 (Death-associated protein kinase 1) acts on MIB1 [HPRD, PhosphoPoint; PMID 12351649]
7. RPS27A+UBE2A complex activates MIB1 [SIGNOR; PMID 34199813]
8. RPS27A+UBE2B complex activates MIB1 [SIGNOR; PMID 34199813]
9. RPS27A+UBE2C complex activates MIB1 [SIGNOR; PMID 34199813]
10. RPS27A+UBE2D1 complex activates MIB1 [SIGNOR; PMID 34199813]
11. RPS27A+UBE2D2 complex activates MIB1 [SIGNOR; PMID 34199813]
12. RPS27A+UBE2D3 complex activates MIB1 [SIGNOR; PMID 34199813]
13. RPS27A+UBE2D4 complex activates MIB1 [SIGNOR; PMID 34199813]
14. RPS27A+UBE2E1 complex activates MIB1 [SIGNOR; PMID 34199813]
15. RPS27A+UBE2E2 complex activates MIB1 [SIGNOR; PMID 34199813]
16. RPS27A+UBE2E3 complex activates MIB1 [SIGNOR; PMID 34199813]
17. RPS27A+UBE2G1 complex activates MIB1 [SIGNOR; PMID 34199813]
18. RPS27A+UBE2G2 complex activates MIB1 [SIGNOR; PMID 34199813]
19. RPS27A+UBE2H complex activates MIB1 [SIGNOR; PMID 34199813]
20. RPS27A+UBE2I complex activates MIB1 [SIGNOR; PMID 34199813]
21. RPS27A+UBE2J1 complex activates MIB1 [SIGNOR; PMID 34199813]
22. RPS27A+UBE2J2 complex activates MIB1 [SIGNOR; PMID 34199813]
23. RPS27A+UBE2K complex activates MIB1 [SIGNOR; PMID 34199813]
24. RPS27A+UBE2L3 complex activates MIB1 [SIGNOR; PMID 34199813]
25. RPS27A+UBE2L5 complex activates MIB1 [SIGNOR; PMID 34199813]
26. RPS27A+UBE2L6 complex activates MIB1 [SIGNOR; PMID 34199813]
27. RPS27A+UBE2M complex activates MIB1 [SIGNOR; PMID 34199813]
28. RPS27A+UBE2N complex activates MIB1 [SIGNOR; PMID 34199813]
29. RPS27A+UBE2NL complex activates MIB1 [SIGNOR; PMID 34199813]
30. RPS27A+UBE2Q1 complex activates MIB1 [SIGNOR; PMID 34199813]
31. RPS27A+UBE2Q2 complex activates MIB1 [SIGNOR; PMID 34199813]
32. RPS27A+UBE2R2 complex activates MIB1 [SIGNOR; PMID 34199813]
33. RPS27A+UBE2S complex activates MIB1 [SIGNOR; PMID 34199813]
34. RPS27A+UBE2T complex activates MIB1 [SIGNOR; PMID 34199813]
35. RPS27A+UBE2U complex activates MIB1 [SIGNOR; PMID 34199813]
36. RPS27A+UBE2V1 complex activates MIB1 [SIGNOR; PMID 34199813]
37. RPS27A+UBE2V2 complex activates MIB1 [SIGNOR; PMID 34199813]
38. RPS27A+UBE2W complex activates MIB1 [SIGNOR; PMID 34199813]
39. RPS27A+UBE2Z complex activates MIB1 [SIGNOR; PMID 34199813]
40. UBA52+UBE2A complex activates MIB1 [SIGNOR; PMID 34199813]
41. UBA52+UBE2B complex activates MIB1 [SIGNOR; PMID 34199813]
42. UBA52+UBE2C complex activates MIB1 [SIGNOR; PMID 34199813]
43. UBA52+UBE2D1 complex activates MIB1 [SIGNOR; PMID 34199813]
44. UBA52+UBE2D2 complex activates MIB1 [SIGNOR; PMID 34199813]
45. UBA52+UBE2D3 complex activates MIB1 [SIGNOR; PMID 34199813]
46. UBA52+UBE2D4 complex activates MIB1 [SIGNOR; PMID 34199813]
47. UBA52+UBE2E1 complex activates MIB1 [SIGNOR; PMID 34199813]
48. UBA52+UBE2E2 complex activates MIB1 [SIGNOR; PMID 34199813]
49. UBA52+UBE2E3 complex activates MIB1 [SIGNOR; PMID 34199813]
50. UBA52+UBE2G1 complex activates MIB1 [SIGNOR; PMID 34199813]
51. UBA52+UBE2G2 complex activates MIB1 [SIGNOR; PMID 34199813]
52. UBA52+UBE2H complex activates MIB1 [SIGNOR; PMID 34199813]
53. UBA52+UBE2I complex activates MIB1 [SIGNOR; PMID 34199813]
54. UBA52+UBE2J1 complex activates MIB1 [SIGNOR; PMID 34199813]
55. UBA52+UBE2J2 complex activates MIB1 [SIGNOR; PMID 34199813]
56. UBA52+UBE2K complex activates MIB1 [SIGNOR; PMID 34199813]
57. UBA52+UBE2L3 complex activates MIB1 [SIGNOR; PMID 34199813]
58. UBA52+UBE2L5 complex activates MIB1 [SIGNOR; PMID 34199813]
59. UBA52+UBE2L6 complex activates MIB1 [SIGNOR; PMID 34199813]
60. UBA52+UBE2M complex activates MIB1 [SIGNOR; PMID 34199813]
61. UBA52+UBE2N complex activates MIB1 [SIGNOR; PMID 34199813]
62. UBA52+UBE2NL complex activates MIB1 [SIGNOR; PMID 34199813]
63. UBA52+UBE2Q1 complex activates MIB1 [SIGNOR; PMID 34199813]
64. UBA52+UBE2Q2 complex activates MIB1 [SIGNOR; PMID 34199813]
65. UBA52+UBE2R2 complex activates MIB1 [SIGNOR; PMID 34199813]
66. UBA52+UBE2S complex activates MIB1 [SIGNOR; PMID 34199813]
67. UBA52+UBE2T complex activates MIB1 [SIGNOR; PMID 34199813]
68. UBA52+UBE2U complex activates MIB1 [SIGNOR; PMID 34199813]
69. UBA52+UBE2V1 complex activates MIB1 [SIGNOR; PMID 34199813]
70. UBA52+UBE2V2 complex activates MIB1 [SIGNOR; PMID 34199813]
71. UBA52+UBE2W complex activates MIB1 [SIGNOR; PMID 34199813]
72. UBA52+UBE2Z complex activates MIB1 [SIGNOR; PMID 34199813]
73. UBB+UBE2A complex activates MIB1 [SIGNOR; PMID 34199813]
74. UBB+UBE2B complex activates MIB1 [SIGNOR; PMID 34199813]
75. UBB+UBE2C complex activates MIB1 [SIGNOR; PMID 34199813]
76. UBB+UBE2D1 complex activates MIB1 [SIGNOR; PMID 34199813]
77. UBB+UBE2D2 complex activates MIB1 [SIGNOR; PMID 34199813]
78. UBB+UBE2D3 complex activates MIB1 [SIGNOR; PMID 34199813]
79. UBB+UBE2D4 complex activates MIB1 [SIGNOR; PMID 34199813]
80. UBB+UBE2E1 complex activates MIB1 [SIGNOR; PMID 34199813]
81. UBB+UBE2E2 complex activates MIB1 [SIGNOR; PMID 34199813]
82. UBB+UBE2E3 complex activates MIB1 [SIGNOR; PMID 34199813]
83. UBB+UBE2G1 complex activates MIB1 [SIGNOR; PMID 34199813]
84. UBB+UBE2G2 complex activates MIB1 [SIGNOR; PMID 34199813]
85. UBB+UBE2H complex activates MIB1 [SIGNOR; PMID 34199813]
86. UBB+UBE2I complex activates MIB1 [SIGNOR; PMID 34199813]
87. UBB+UBE2J1 complex activates MIB1 [SIGNOR; PMID 34199813]
88. UBB+UBE2J2 complex activates MIB1 [SIGNOR; PMID 34199813]
89. UBB+UBE2K complex activates MIB1 [SIGNOR; PMID 34199813]
90. UBB+UBE2L3 complex activates MIB1 [SIGNOR; PMID 34199813]
91. UBB+UBE2L5 complex activates MIB1 [SIGNOR; PMID 34199813]
92. UBB+UBE2L6 complex activates MIB1 [SIGNOR; PMID 34199813]
93. UBB+UBE2M complex activates MIB1 [SIGNOR; PMID 34199813]
94. UBB+UBE2N complex activates MIB1 [SIGNOR; PMID 34199813]
95. UBB+UBE2NL complex activates MIB1 [SIGNOR; PMID 34199813]
96. UBB+UBE2Q1 complex activates MIB1 [SIGNOR; PMID 34199813]
97. UBB+UBE2Q2 complex activates MIB1 [SIGNOR; PMID 34199813]
98. UBB+UBE2R2 complex activates MIB1 [SIGNOR; PMID 34199813]
99. UBB+UBE2S complex activates MIB1 [SIGNOR; PMID 34199813]
100. UBB+UBE2T complex activates MIB1 [SIGNOR; PMID 34199813]
101. UBB+UBE2U complex activates MIB1 [SIGNOR; PMID 34199813]
102. UBB+UBE2V1 complex activates MIB1 [SIGNOR; PMID 34199813]
103. UBB+UBE2V2 complex activates MIB1 [SIGNOR; PMID 34199813]
104. UBB+UBE2W complex activates MIB1 [SIGNOR; PMID 34199813]
105. UBB+UBE2Z complex activates MIB1 [SIGNOR; PMID 34199813]
106. UBC+UBE2A complex activates MIB1 [SIGNOR; PMID 34199813]
107. UBC+UBE2B complex activates MIB1 [SIGNOR; PMID 34199813]
108. UBC+UBE2C complex activates MIB1 [SIGNOR; PMID 34199813]
109. UBC+UBE2D1 complex activates MIB1 [SIGNOR; PMID 34199813]
110. UBC+UBE2D2 complex activates MIB1 [SIGNOR; PMID 34199813]
111. UBC+UBE2D3 complex activates MIB1 [SIGNOR; PMID 34199813]
112. UBC+UBE2D4 complex activates MIB1 [SIGNOR; PMID 34199813]
113. UBC+UBE2E1 complex activates MIB1 [SIGNOR; PMID 34199813]
114. UBC+UBE2E2 complex activates MIB1 [SIGNOR; PMID 34199813]
115. UBC+UBE2E3 complex activates MIB1 [SIGNOR; PMID 34199813]
116. UBC+UBE2G1 complex activates MIB1 [SIGNOR; PMID 34199813]
117. UBC+UBE2G2 complex activates MIB1 [SIGNOR; PMID 34199813]
118. UBC+UBE2H complex activates MIB1 [SIGNOR; PMID 34199813]
119. UBC+UBE2I complex activates MIB1 [SIGNOR; PMID 34199813]
120. UBC+UBE2J1 complex activates MIB1 [SIGNOR; PMID 34199813]
121. UBC+UBE2J2 complex activates MIB1 [SIGNOR; PMID 34199813]
122. UBC+UBE2K complex activates MIB1 [SIGNOR; PMID 34199813]
123. UBC+UBE2L3 complex activates MIB1 [SIGNOR; PMID 34199813]
124. UBC+UBE2L5 complex activates MIB1 [SIGNOR; PMID 34199813]
125. UBC+UBE2L6 complex activates MIB1 [SIGNOR; PMID 34199813]
126. UBC+UBE2M complex activates MIB1 [SIGNOR; PMID 34199813]
127. UBC+UBE2N complex activates MIB1 [SIGNOR; PMID 34199813]
128. UBC+UBE2NL complex activates MIB1 [SIGNOR; PMID 34199813]
129. UBC+UBE2Q1 complex activates MIB1 [SIGNOR; PMID 34199813]
130. UBC+UBE2Q2 complex activates MIB1 [SIGNOR; PMID 34199813]
131. UBC+UBE2R2 complex activates MIB1 [SIGNOR; PMID 34199813]
132. UBC+UBE2S complex activates MIB1 [SIGNOR; PMID 34199813]
133. UBC+UBE2T complex activates MIB1 [SIGNOR; PMID 34199813]
134. UBC+UBE2U complex activates MIB1 [SIGNOR; PMID 34199813]
135. UBC+UBE2V1 complex activates MIB1 [SIGNOR; PMID 34199813]
136. UBC+UBE2V2 complex activates MIB1 [SIGNOR; PMID 34199813]
137. UBC+UBE2W complex activates MIB1 [SIGNOR; PMID 34199813]
138. UBC+UBE2Z complex activates MIB1 [SIGNOR; PMID 34199813]
139. AR (Androgen receptor) regulates transcription of MIB1 [HTRIdb; PMID 20610535]
140. Binding partners, no direction known: DAB2 [HPRD, SPIKE; PMID 11812785, 16713569]; SNX5 [DOMINO, HPRD, SPIKE; PMID 16857196]; UBE2D2 [HINT, Lit-BM-17; PMID 25747658, 19690564]; UBE2D3 [HINT, Lit-BM-17; PMID 24239288, 19690564]; UBE2N [HINT, Lit-BM-17; PMID 21903422, 19690564]

Intercellular roles and location: intracellular, plasma membrane
SIGNOR pathways: NOTCH Signaling
NetPath pathways: Notch
SignaLink pathways: Notch